MNXR171430: reaction in the MetaNetX namespace

Reaction: NADH + O2 + a 3beta-hydroxy-4,4-dimethylsteroid = a 3beta-hydroxy-4beta-hydroxymethyl-4alpha-methylsteroid + NAD(+) + H2O
Not balanced or not checked.
Compounds:
- NADH (MNXM10; chebi:57945), C21H27N7O14P2, charge -2, SMILES NC(=O)C1=CN([C@@H]2O[C@H](COP(=O)([O-])OP(=O)([O-])OC[C@H]3O[C@@H](N4C=NC5=C4N=CN=C5N)[C@H](O)[C@@H]3O)[C@@H](O)[C@H]2O)C=CC1
- O2 (MNXM735438; chebi:15379), O2, charge 0, SMILES O=O
- a 3beta-hydroxy-4,4-dimethylsteroid (MNXM743099; chebi:143563), C21H35O*, charge 0, SMILES [*]C1CCC2C3CCC4C(C)(CC[C@H](O)C4(C)C)C3CCC12C
- a 3beta-hydroxy-4beta-hydroxymethyl-4alpha-methylsteroid (MNXM743100; chebi:143566), C21H35O2*, charge 0, SMILES [*]C1CCC2C3CCC4C(C)(CC[C@H](O)[C@]4(C)CO)C3CCC12C
- NAD(+) (MNXM8; chebi:57540), C21H26N7O14P2, charge -1, SMILES NC(=O)C1=CC=C[N+]([C@@H]2O[C@H](COP(=O)([O-])OP(=O)([O-])OC[C@H]3O[C@@H](N4C=NC5=C4N=CN=C5N)[C@H](O)[C@@H]3O)[C@@H](O)[C@H]2O)=C1
- H2O (WATER; mnx:WATER), H2O, charge 0, SMILES [H]O[H]

The same reaction in each source database:
- MetaCyc RXN-20106: a 3beta-hydroxy-4,4-dimethylsteroid + dioxygen + NADH + H+ => a 3beta-hydroxy-4beta-hydroxymethyl-4alpha-methylsteroid + H2O + NAD+
- Rhea 60052: a 3beta-hydroxy-4,4-dimethylsteroid + NADH + O2 + H(+) = a 3beta-hydroxy-4beta-hydroxymethyl-4alpha-methylsteroid + NAD(+) + H2O
